Organism: Escherichia coli K-12 MG1655
EC: 3.4.17.-
Location: Cytoplasmic
General function: Involved in metallocarboxypeptidase activity
Specific function: Specific function unknown

## Reactions
L-Ala-gamma-D-Glu-Dap + Water => L-Ala-gamma-D-Glu + meso-diaminopimelate

## Metabolites
Diaminopimelic acid; L-Ala-gamma-D-Glu; L-Ala-gamma-D-Glu-Dap; L-alanine-D-glutamate-meso-2,6-diaminoheptanedioate; L-Alanyl-D-glutamate; Water

## Gene Ontology
Function: binding; carboxypeptidase activity; catalytic activity; cation binding; exopeptidase activity; hydrolase activity; ion binding; metal ion binding; metallocarboxypeptidase activity; peptidase activity; peptidase activity, acting on L-amino acid peptides; transition metal ion binding; zinc ion binding
Process: macromolecule metabolic process; metabolic process; protein metabolic process; proteolysis

## References
PMID 9097039, PMID 9278503, PMID 7499381, PMID 16738553

Protein: Protein mpaA (mpaA, b1326, UniProt P0ACV6)